A lipid-related gene of Saccharomyces cerevisiae S288c (LIPID MAPS Proteome Database).

EC Number: 3.1.1.-
Function: Regulates spindle pole duplication in meiosis I, but not in mitosis. Required for meiosis I, meiosis II chromosome segregation and spore formation. Binds phosphatidylinositol (4)P mono- and polyphosphates. {ECO:0000269 PubMed:10855497, ECO:0000269 PubMed:17179081}.
Induction: Induced early in sporulation. Not detected during vegetative growth
Induction: Induced early in sporulation. Not detected during vegetative growth. {ECO:0000269 PubMed:10855497}.
Ptm: Glycosylated
Ptm: Glycosylated. {ECO:0000269 PubMed:17179081}.
Similarity: Belongs to the lysophospholipase family
Similarity: Belongs to the lysophospholipase family. {ECO:0000305}.
Similarity: Contains 1 PLA2c domain. {ECO:0000255 PROSITE- ProRule:PRU00555}.
Subcellular Location: Endoplasmic reticulum membrane; Single-pass membrane protein. Nucleus membrane; Single-pass membrane protein.
Subunit: Interacts with SPO23
Subunit: Interacts with SPO23. {ECO:0000269 PubMed:17179081}.
GO function: phospholipase activity (ISS)
GO process: meiotic nuclear division (IEA); phospholipid catabolic process (IEA); spindle pole body duplication (IMP); spore membrane bending pathway (IMP)
GO component: endoplasmic reticulum (IDA); integral component of membrane (IEA); nucleus (IDA); prospore membrane (IDA)
Domains: Acyl transferase/acyl hydrolase/lysophospholipase; Lysophospholipase, catalytic domain

Name of this entry: SPO1, Spo1p (Saccharomyces cerevisiae S288c).